APP-CHMINACA
Homo sapiens, Comparative Toxicogenomics Database, MeSH C000709195

APP-CHMINACA results in increased activity of protein:
- CNR1, CNR2 (PMID 29367862)

Interactions in context:
- APP-CHMINACA binds to and results in increased activity of CNR1 protein (PMID 29963207)
- APP-CHMINACA binds to and results in increased activity of CNR2 protein (PMID 29963207)
